# protodioscin 26-O-beta-D-glucosidase
EC 3.2.1.186
Class: Hydrolases > Glycosylases > Glycosidases, i.e. enzymes that hydrolyse O- and S-glycosyl compounds
Systematic name: protodioscin glucohydrolase
Also called: F26G; torvosidase; CSF26G1; furostanol glycoside 26-O-beta-D-glucosidase; furostanol 26-O-beta-D-glucoside glucohydrolase

Reaction
- protodioscin + H2O = 26-deglucoprotodioscin + D-glucose

Reactions in KEGG
- Protodioscin + H2O <=> 26-Deglucoprotodioscin + D-Glucose (R10530)

Substrates
- protodioscin; H2O

Products
- 26-deglucoprotodioscin; D-glucose

Comment
- The enzyme has been characterized from the plants Cheilocostus speciosus and Solanum torvum. It also hydrolyses the 26-beta-D-glucose group from related steroid glucosides such as protogracillin, torvoside A and torvoside H.

Orthologs
- protodioscin 26-O-beta-D-glucosidase (F26G, K20834)

History
- EC 3.2.1.186 created 2013

References
- Inoue K and Ebizuka Y. Purification and characterization of furostanol glycoside 26-O-beta-glucosidase from Costus speciosus rhizomes. FEBS Lett 378:157-60 (1996) PMID:8549824
- Arthan D et al. Furostanol glycoside 26-O-beta-glucosidase from the leaves of Solanum torvum. Phytochemistry 67:27-33 (2006) PMID:16289258
